Reaction: H+ + NADPH + 2-Benzoylpyridine <-> NADP+ + Phenyl(pyridin-2-yl)methanol (SABIO-RK)

Homo sapiens: aldehyde reductase (EC 1.1.1.21), AKR1B10 (O60218). Source: Identification and characterization of a novel human aldose reductase-like gene (PMID 9565553).
  H+ + NADPH + 2-Benzoylpyridine => NADP+ + Phenyl(pyridin-2-yl)methanol; rate law Michaelis-Menten; recombinant; pH 7, 30 °C; concentration(2-Benzoylpyridine) 0 to 0.004 M, kcat 0.3667 s^-1, Km(2-Benzoylpyridine) 0.0014 M, concentration(NADPH) 0.0002 M